Reaction: D-Glyceraldehyde 3-phosphate + NADP+ + Hydroxylamine <-> H+ + NADPH + 3-Phosphoglycerohydroxamic acid (SABIO-RK)
MetaNetX Reaction: MNXR131916